LRRC4
Organism: Homo sapiens
Identifier: Q9HBW1
Protein name: Leucine-rich repeat-containing protein 4

Regulation collected from pathway and interaction resources:
NTNG2 (Netrin-G2) activates LRRC4 [CellTalkDB, Cellinker, EMBRACE, Fantom5, HINT, IntAct, KEGG, Lit-BM-17, Ramilowski2015, SIGNOR, STRING, connectomeDB2020, iTALK; PMID 17973922, 25411505, 21946559, 19467332]
LRRN1 (Leucine-rich repeat neuronal protein 1) acts on LRRC4 [Cellinker; PMID 32589946]
AR (Androgen receptor) regulates transcription of LRRC4 [HTRIdb; PMID 20610535]
E2F4 (Transcription factor E2F4) regulates transcription of LRRC4 [HTRIdb; PMID 17531812]
hsa-miR-182-5p targets the mRNA of LRRC4 [miRTarBase; PMID 24404152]
hsa-miR-381 targets the mRNA of LRRC4 [miRecords; PMID 21435336]

Intercellular roles and location: adhesion, cell adhesion, cell surface, cell surface ligand, extracellular, intracellular, plasma membrane, plasma membrane transmembrane, receptor, transmembrane